A drug

Properties:
* Formula: C12H16N2O2
* Exact mass: 220.1212
* Mol weight: 220.2676

Efficacy:
* Analgesic

The drug described above: Phenylacetylglycine dimethylamide (JAN)
KEGG drug D01508

Comment:
* Same as: C12958

Cross-references:
* CAS: 3738-06-5
* PubChem: 7848571
* ChEBI: 31993
* LigandBox: D01508
* NIKKAJI: J28.823C
